Brinzolamide (JAN/USP/INN)
KEGG drug D00652
Also called: Azopt (TN)

[Properties]
  Formula: C12H21N3O5S3
  Exact mass: 383.0643
  Mol weight: 383.51

[Efficacy]
  Antiglaucoma, Carbonic anhydrase inhibitor

[Diseases]
  Open-angle glaucoma

[Targets]
  CA2

[Pathways of the targets]
  Proximal tubule bicarbonate reclamation (hsa04964)

[Class]
  Cardiovascular agent
  DG01534  Carbonic anhydrase inhibitor
  Ophthalmic agent
  DG03201  Intraocular pressure lowering agent

[Classification]
  Anatomical Therapeutic Chemical (ATC) classification > S SENSORY ORGANS > S01 OPHTHALMOLOGICALS > S01E ANTIGLAUCOMA PREPARATIONS AND MIOTICS > S01EC Carbonic anhydrase inhibitors > S01EC04 Brinzolamide
  USP drug classification > Ophthalmic Agents > Intraocular Pressure Lowering Agents > Carbonic Anhydrase Inhibitors, Ophthalmic > Brinzolamide
  Therapeutic category of drugs in Japan > 1  Agents affecting nervous system and sensory organs > 13  Agents affecting sensory organs > 131  Ophthalmic agents > 1319  Others
  Drug groups > Cardiovascular agent > DG01534  Carbonic anhydrase inhibitor
  Drug groups > Ophthalmic agent > DG03201  Intraocular pressure lowering agent
  Target-based classification of drugs > Enzymes > Lyases (EC4) > Aldehyde-lyases > CA2
  New drug approvals in Europe [br08329.html] > European public assessment reports (EPAR) authorised medicine
  New drug approvals in Japan [br08318.html] > Drugs with new active ingredients

[Comment]
  Same as: C07760
  Therapeutic category: 1319
  ATC code: S01EC04
  Product: D00652<JP/US>
  Product (mixture): D10512<JP> D10854<JP/US>

[Cross-references]
  CAS: 138890-62-7
  PubChem: 7847718
  ChEBI: 3176
  PDB-CCD: BZ1[PDBj]
  LigandBox: D00652
  J-GLOBAL: J1.143.859H
